A KEGG ortholog group

[Functional classification]
- KEGG Orthology (KO) > Brite Hierarchies > Protein families: signaling and cellular processes > Transporters
- Transporters > Other transporters > Electrochemical potential-driven transporters

This ortholog is putative pyrimidine permease RutG.
KEGG ortholog K09016
Symbol: rutG

[Genes in model organisms]
- Escherichia coli K-12 MG1655: rutG

[Cross-references]
- COG: COG2233
- TC: 2.A.40.1.3

[References]
- Kim KS et al. The Rut pathway for pyrimidine degradation: novel chemistry and toxicity problems. J Bacteriol 192:4089-102 (2010) PMID:20400551
- Loh KD et al. A previously undescribed pathway for pyrimidine catabolism. Proc Natl Acad Sci U S A 103:5114-9 (2006) PMID:16540542
